Pathway figure: Protein arginine methyl transferase (PRMT)-mediated modulation of glioma-associated oncogene (GLI) 1 or GLI2 activity
Paper: Fine-Tuning of GLI Activity through Arginine Methylation: Its Mechanisms and Function. Yoshinori Abe, et al. Cells. 2020 Sep;9(9):1973. PMC7565022, Figure 4
Candidate Homo sapiens genes, from OCR of the figure and alias matching: PRMT5, PRMT7, ITCH, GLI1, GLI2, SUFU, NUMB, GAS1, PRMT1

Caption: Protein arginine methyl transferase (PRMT)-mediated modulation of glioma-associated oncogene (GLI) 1 or GLI2 activity. PRMT1 methylates an arginine residue at 597 in GLI1. This PRMT1-mediated GLI1 methylation assists with the upregulation of GLI1 activity. Furthermore, methylated GLI1 enhances the expression of some specific GLI1 target genes (IGFBP6 and BCL2). Cytoplasmic PRMT5 methylates arginine residues at 990 and 1018 in GLI1. This PRMT5-mediated GLI1 methylation inhibits the interactions of GLI1 and ITCH–Numb E3 ligase, and stabilizes the GLI1 protein. In contrast, nucleic PRMT5 interacts with Menin and represses growth arrest-specific protein (GAS) 1, and indirectly downregulates the HH signaling pathway. PRMT7 methylates arginine residues at 225 and 227 in GLI2. This PRMT7-mediated GLI2 methylation inhibits the binding of Suppressor of Fused (SUFU) to GLI2, resulting in GLI2 activation.
